Type: small molecule
Organism: Homo sapiens

Curated causal relations that act on it:
1. BST1 (ADP-ribosyl cyclase/cyclic ADP-ribose hydrolase 2) down-regulates the quantity of [this small molecule] by chemical modification.
  Evidence (PMID 18626062; Homo sapiens): The membrane proteins CD38 and CD157 belong to an evolutionarily conserved family of enzymes that play crucial roles in human physiology. Expressed in distinct patterns in most tissues, CD38 (and CD157) cleaves [this small molecule] and NADP(+), generating cyclic ADP ribose (cADPR), NAADP, and ADPR.
2. CD38 (ADP-ribosyl cyclase/cyclic ADP-ribose hydrolase 1) down-regulates the quantity of [this small molecule] by chemical modification.
  Evidence (PMID 18626062; Homo sapiens): The membrane proteins CD38 and CD157 belong to an evolutionarily conserved family of enzymes that play crucial roles in human physiology. Expressed in distinct patterns in most tissues, CD38 (and CD157) cleaves [this small molecule] and NADP(+), generating cyclic ADP ribose (cADPR), NAADP, and ADPR.

Regulated entity: NAD(+)
Identifier: CHEBI:15846